Human-GEM: Formation and hydrolysis of cholesterol esters (part 2 of 2)
Organism: Homo sapiens
179 reactions and 4 genes.

83. Steryl-ester acylhydrolase, EC 3.1.1.13
   cholesterol-ester-13-octade + H2O → (13Z)-octadecenoic acid + cholesterol + H+  (endoplasmic reticulum)
   Genes: LIPA or CEL
   KEGG R02115

84. Acyl-CoA:cholesterol O-acyltransferase, EC 2.3.1.26
   cholesterol + cis-vaccenoyl-CoA → cholesterol-ester-cis-vac + CoA  (endoplasmic reticulum)
   Genes: SOAT1 or SOAT2
   KEGG R01461

85. Steryl-ester acylhydrolase, EC 3.1.1.13
   cholesterol-ester-cis-vac + H2O → cholesterol + cis-vaccenic acid + H+  (endoplasmic reticulum)
   Genes: LIPA or CEL
   KEGG R02115

86. Acyl-CoA:cholesterol O-acyltransferase, EC 2.3.1.26
   cholesterol + oleoyl-CoA → cholesterol-ester-ol + CoA  (endoplasmic reticulum)
   Genes: SOAT1 or SOAT2
   Evidence: PMID 2760547, 7822296, 9242919
   Rhea 41436; KEGG R01461; MetaNetX MNXR189068

87. Steryl-ester acylhydrolase, EC 3.1.1.13
   cholesterol-ester-ol + H2O → cholesterol + H+ + oleate  (endoplasmic reticulum)
   Genes: LIPA or CEL
   Evidence: PMID 11230747, 8112342
   Rhea 33875; KEGG R02115; MetaNetX MNXR105447

88. Acyl-CoA:cholesterol O-acyltransferase, EC 2.3.1.26
   (9E)-octadecenoyl-CoA + cholesterol → cholesterol-ester-9-octa + CoA  (endoplasmic reticulum)
   Genes: SOAT1 or SOAT2
   KEGG R01461

89. Steryl-ester acylhydrolase, EC 3.1.1.13
   cholesterol-ester-9-octa + H2O → cholesterol + elaidate + H+  (endoplasmic reticulum)
   Genes: LIPA or CEL
   KEGG R02115

90. Acyl-CoA:cholesterol O-acyltransferase, EC 2.3.1.26
   (7Z)-octadecenoyl-CoA + cholesterol → cholesterol-ester-7-octade + CoA  (endoplasmic reticulum)
   Genes: SOAT1 or SOAT2
   KEGG R01461

91. Steryl-ester acylhydrolase, EC 3.1.1.13
   cholesterol-ester-7-octade + H2O → (7Z)-octadecenoic acid + cholesterol + H+  (endoplasmic reticulum)
   Genes: LIPA or CEL
   KEGG R02115

92. Acyl-CoA:cholesterol O-acyltransferase, EC 2.3.1.26
   (6Z,9Z)-octadecadienoyl-CoA + cholesterol → cholesterol-ester-6,9-octa + CoA  (endoplasmic reticulum)
   Genes: SOAT1 or SOAT2
   KEGG R01461

93. Steryl-ester acylhydrolase, EC 3.1.1.13
   cholesterol-ester-6,9-octa + H2O → (6Z,9Z)-octadecadienoic acid + cholesterol + H+  (endoplasmic reticulum)
   Genes: LIPA or CEL
   KEGG R02115

94. Acyl-CoA:cholesterol O-acyltransferase, EC 2.3.1.26
   cholesterol + nonadecanoyl-CoA → cholesterol-ester-nanode + CoA  (endoplasmic reticulum)
   Genes: SOAT1 or SOAT2
   KEGG R01461

95. Steryl-ester acylhydrolase, EC 3.1.1.13
   cholesterol-ester-nanode + H2O → cholesterol + H+ + nonadecylic acid  (endoplasmic reticulum)
   Genes: LIPA or CEL
   KEGG R02115

96. Acyl-CoA:cholesterol O-acyltransferase, EC 2.3.1.26
   cholesterol + eicosanoyl-CoA → cholesterol-ester-eico + CoA  (endoplasmic reticulum)
   Genes: SOAT1 or SOAT2
   KEGG R01461; MetaNetX MNXR158735

97. Steryl-ester acylhydrolase, EC 3.1.1.13
   cholesterol-ester-eico + H2O → cholesterol + eicosanoate + H+  (endoplasmic reticulum)
   Genes: LIPA or CEL
   KEGG R02115; MetaNetX MNXR158782

98. Acyl-CoA:cholesterol O-acyltransferase, EC 2.3.1.26
   (13Z)-eicosenoyl-CoA + cholesterol → cholesterol-ester-13-eicose + CoA  (endoplasmic reticulum)
   Genes: SOAT1 or SOAT2
   KEGG R01461

99. Steryl-ester acylhydrolase, EC 3.1.1.13
   cholesterol-ester-13-eicose + H2O → (13Z)-eicosenoic acid + cholesterol + H+  (endoplasmic reticulum)
   Genes: LIPA or CEL
   KEGG R02115

100. Acyl-CoA:cholesterol O-acyltransferase, EC 2.3.1.26
   (11Z)-eicosenoyl-CoA + cholesterol → cholesterol-ester-11-eico + CoA  (endoplasmic reticulum)
   Genes: SOAT1 or SOAT2
   KEGG R01461

101. Steryl-ester acylhydrolase, EC 3.1.1.13
   cholesterol-ester-11-eico + H2O → cholesterol + cis-gondoic acid + H+  (endoplasmic reticulum)
   Genes: LIPA or CEL
   KEGG R02115

102. Acyl-CoA:cholesterol O-acyltransferase, EC 2.3.1.26
   9-eicosenoyl-CoA + cholesterol → cholesterol-ester-9-eicose + CoA  (endoplasmic reticulum)
   Genes: SOAT1 or SOAT2
   KEGG R01461

103. Steryl-ester acylhydrolase, EC 3.1.1.13
   cholesterol-ester-9-eicose + H2O → 9-eicosenoic acid + cholesterol + H+  (endoplasmic reticulum)
   Genes: LIPA or CEL
   KEGG R02115

104. Acyl-CoA:cholesterol O-acyltransferase, EC 2.3.1.26
   (8Z,11Z)-eicosadienoyl-CoA + cholesterol → cholesterol-ester-8,11-eico + CoA  (endoplasmic reticulum)
   Genes: SOAT1 or SOAT2
   KEGG R01461

105. Steryl-ester acylhydrolase, EC 3.1.1.13
   cholesterol-ester-8,11-eico + H2O → 8,11-eicosadienoic acid + cholesterol + H+  (endoplasmic reticulum)
   Genes: LIPA or CEL
   KEGG R02115

106. Acyl-CoA:cholesterol O-acyltransferase, EC 2.3.1.26
   (5Z,8Z,11Z)-eicosatrienoyl-CoA + cholesterol → cholesterol-ester-5,8,11-eico + CoA  (endoplasmic reticulum)
   Genes: SOAT1 or SOAT2
   KEGG R01461

107. Steryl-ester acylhydrolase, EC 3.1.1.13
   cholesterol-ester-5,8,11-eico + H2O → cholesterol + H+ + mead acid  (endoplasmic reticulum)
   Genes: LIPA or CEL
   KEGG R02115

108. Acyl-CoA:cholesterol O-acyltransferase, EC 2.3.1.26
   cholesterol + heneicosanoyl-CoA → cholesterol-ester-heneico + CoA  (endoplasmic reticulum)
   Genes: SOAT1 or SOAT2
   KEGG R01461

109. Steryl-ester acylhydrolase, EC 3.1.1.13
   cholesterol-ester-heneico + H2O → cholesterol + H+ + heneicosanoic acid  (endoplasmic reticulum)
   Genes: LIPA or CEL
   KEGG R02115

110. Acyl-CoA:cholesterol O-acyltransferase, EC 2.3.1.26
   cholesterol + docosanoyl-CoA → cholesterol-ester-docosa + CoA  (endoplasmic reticulum)
   Genes: SOAT1 or SOAT2
   KEGG R01461; MetaNetX MNXR158742

111. Steryl-ester acylhydrolase, EC 3.1.1.13
   cholesterol-ester-docosa + H2O → behenic acid + cholesterol + H+  (endoplasmic reticulum)
   Genes: LIPA or CEL
   KEGG R02115; MetaNetX MNXR158789

112. Acyl-CoA:cholesterol O-acyltransferase, EC 2.3.1.26
   (13Z)-docosenoyl-CoA + cholesterol → cholesterol-ester-13-docose + CoA  (endoplasmic reticulum)
   Genes: SOAT1 or SOAT2
   KEGG R01461; MetaNetX MNXR158743

113. Steryl-ester acylhydrolase, EC 3.1.1.13
   cholesterol-ester-13-docose + H2O → cholesterol + cis-erucic acid + H+  (endoplasmic reticulum)
   Genes: LIPA or CEL
   KEGG R02115; MetaNetX MNXR158790

114. Acyl-CoA:cholesterol O-acyltransferase, EC 2.3.1.26
   (11Z)-docosenoyl-CoA + cholesterol → cholesterol-ester-11-docose + CoA  (endoplasmic reticulum)
   Genes: SOAT1 or SOAT2
   KEGG R01461

115. Steryl-ester acylhydrolase, EC 3.1.1.13
   cholesterol-ester-11-docose + H2O → cholesterol + cis-cetoleic acid + H+  (endoplasmic reticulum)
   Genes: LIPA or CEL
   KEGG R02115

116. Acyl-CoA:cholesterol O-acyltransferase, EC 2.3.1.26
   cholesterol + tricosanoyl-CoA → cholesterol-ester-trico + CoA  (endoplasmic reticulum)
   Genes: SOAT1 or SOAT2
   KEGG R01461

117. Steryl-ester acylhydrolase, EC 3.1.1.13
   cholesterol-ester-trico + H2O → cholesterol + H+ + tricosanoic acid  (endoplasmic reticulum)
   Genes: LIPA or CEL
   KEGG R02115

118. Acyl-CoA:cholesterol O-acyltransferase, EC 2.3.1.26
   cholesterol + tetracosanoyl-CoA → cholesterol-ester-tetraco + CoA  (endoplasmic reticulum)
   Genes: SOAT1 or SOAT2
   KEGG R01461

119. Steryl-ester acylhydrolase, EC 3.1.1.13
   cholesterol-ester-tetraco + H2O → cholesterol + H+ + lignocerate  (endoplasmic reticulum)
   Genes: LIPA or CEL
   KEGG R02115

120. Acyl-CoA:cholesterol O-acyltransferase, EC 2.3.1.26
   (15Z)-tetracosenoyl-CoA + cholesterol → cholesterol-ester-15-tetra + CoA  (endoplasmic reticulum)
   Genes: SOAT1 or SOAT2
   KEGG R01461

121. Steryl-ester acylhydrolase, EC 3.1.1.13
   cholesterol-ester-15-tetra + H2O → cholesterol + H+ + nervonic acid  (endoplasmic reticulum)
   Genes: LIPA or CEL
   KEGG R02115

122. Acyl-CoA:cholesterol O-acyltransferase, EC 2.3.1.26
   cholesterol + hexacosanoyl-CoA → cholesterol-ester-hexacosa + CoA  (endoplasmic reticulum)
   Genes: SOAT1 or SOAT2
   KEGG R01461

123. Steryl-ester acylhydrolase, EC 3.1.1.13
   cholesterol-ester-hexacosa + H2O → cerotic acid + cholesterol + H+  (endoplasmic reticulum)
   Genes: LIPA or CEL
   KEGG R02115

124. Acyl-CoA:cholesterol O-acyltransferase, EC 2.3.1.26
   cholesterol + hexacosenoyl-CoA → cholesterol-ester-hexecose + CoA  (endoplasmic reticulum)
   Genes: SOAT1 or SOAT2
   KEGG R01461

125. Steryl-ester acylhydrolase, EC 3.1.1.13
   cholesterol-ester-hexecose + H2O → cholesterol + H+ + ximenic acid  (endoplasmic reticulum)
   Genes: LIPA or CEL
   KEGG R02115

126. Acyl-CoA:cholesterol O-acyltransferase, EC 2.3.1.26
   cholesterol + linolenoyl-CoA → cholesterol-ester-linolen + CoA  (endoplasmic reticulum)
   Genes: SOAT1 or SOAT2
   Evidence: PMID 2760547, 7822296, 9242919
   KEGG R01461

127. Steryl-ester acylhydrolase, EC 3.1.1.13
   cholesterol-ester-linolen + H2O → cholesterol + H+ + linolenate  (endoplasmic reticulum)
   Genes: LIPA or CEL
   Evidence: PMID 11230747, 8112342
   KEGG R02115; MetaNetX MNXR105449

128. Acyl-CoA:cholesterol O-acyltransferase, EC 2.3.1.26
   (6Z,9Z,12Z,15Z)-octadecatetraenoyl-CoA + cholesterol → cholesterol-ester-6,9,12,15-octa + CoA  (endoplasmic reticulum)
   Genes: SOAT1 or SOAT2
   KEGG R01461

129. Steryl-ester acylhydrolase, EC 3.1.1.13
   cholesterol-ester-6,9,12,15-octa + H2O → cholesterol + H+ + stearidonic acid  (endoplasmic reticulum)
   Genes: LIPA or CEL
   KEGG R02115

130. Acyl-CoA:cholesterol O-acyltransferase, EC 2.3.1.26
   (8Z,11Z,14Z,17Z)-eicosatetraenoyl-CoA + cholesterol → cholesterol-ester-8,11,14,17-eico + CoA  (endoplasmic reticulum)
   Genes: SOAT1 or SOAT2
   KEGG R01461

131. Steryl-ester acylhydrolase, EC 3.1.1.13
   cholesterol-ester-8,11,14,17-eico + H2O → cholesterol + H+ + omega-3-arachidonic acid  (endoplasmic reticulum)
   Genes: LIPA or CEL
   KEGG R02115

132. Acyl-CoA:cholesterol O-acyltransferase, EC 2.3.1.26
   (5Z,8Z,11Z,14Z,17Z)-eicosapentaenoyl-CoA + cholesterol → cholesteryl (5Z,8Z,11Z,14Z,17Z)-eicosapentaenoate + CoA  (endoplasmic reticulum)
   Genes: SOAT1 or SOAT2
   Rhea 46612; KEGG R01461; MetaNetX MNXR192444

133. Steryl-ester acylhydrolase, EC 3.1.1.13
   cholesteryl (5Z,8Z,11Z,14Z,17Z)-eicosapentaenoate + H2O → cholesterol + EPA + H+  (endoplasmic reticulum)
   Genes: LIPA or CEL
   KEGG R02115; MetaNetX MNXR158799

134. Acyl-CoA:cholesterol O-acyltransferase, EC 2.3.1.26
   (7Z,10Z,13Z,16Z,19Z)-docosapentaenoyl-CoA + cholesterol → cholesterol-ester-7,10,13,16,19-docosa + CoA  (endoplasmic reticulum)
   Genes: SOAT1 or SOAT2
   KEGG R01461; MetaNetX MNXR158753

135. Steryl-ester acylhydrolase, EC 3.1.1.13
   cholesterol-ester-7,10,13,16,19-docosa + H2O → cholesterol + DPA + H+  (endoplasmic reticulum)
   Genes: LIPA or CEL
   KEGG R02115; MetaNetX MNXR158800

136. Acyl-CoA:cholesterol O-acyltransferase, EC 2.3.1.26
   (9Z,12Z,15Z,18Z,21Z)-tetracosapentaenoyl-CoA + cholesterol → cholesterol-ester-9,12,15,18,21-tetra + CoA  (endoplasmic reticulum)
   Genes: SOAT1 or SOAT2
   KEGG R01461

137. Steryl-ester acylhydrolase, EC 3.1.1.13
   cholesterol-ester-9,12,15,18,21-tetra + H2O → (9Z,12Z,15Z,18Z,21Z)-TPA + cholesterol + H+  (endoplasmic reticulum)
   Genes: LIPA or CEL
   KEGG R02115

138. Acyl-CoA:cholesterol O-acyltransferase, EC 2.3.1.26
   (6Z,9Z,12Z,15Z,18Z,21Z)-tetracosahexaenoyl-CoA + cholesterol → cholesterol-ester-6,9,12,15,18,21-tetra + CoA  (endoplasmic reticulum)
   Genes: SOAT1 or SOAT2
   KEGG R01461

139. Steryl-ester acylhydrolase, EC 3.1.1.13
   cholesterol-ester-6,9,12,15,18,21-tetra + H2O → (6Z,9Z,12Z,15Z,18Z,21Z)-THA + cholesterol + H+  (endoplasmic reticulum)
   Genes: LIPA or CEL
   KEGG R02115

140. Acyl-CoA:cholesterol O-acyltransferase, EC 2.3.1.26
   (4Z,7Z,10Z,13Z,16Z,19Z)-docosahexaenoyl-CoA + cholesterol → cholesterol-ester-4,7,10,13,16,19-doco + CoA  (endoplasmic reticulum)
   Genes: SOAT1 or SOAT2
   KEGG R01461

141. Steryl-ester acylhydrolase, EC 3.1.1.13
   cholesterol-ester-4,7,10,13,16,19-doco + H2O → cholesterol + DHA + H+  (endoplasmic reticulum)
   Genes: LIPA or CEL
   KEGG R02115

142. Acyl-CoA:cholesterol O-acyltransferase, EC 2.3.1.26
   (11Z,14Z,17Z)-eicosatrienoyl-CoA + cholesterol → cholesterol-ester-11,14,17-eico + CoA  (endoplasmic reticulum)
   Genes: SOAT1 or SOAT2
   KEGG R01461

143. Steryl-ester acylhydrolase, EC 3.1.1.13
   cholesterol-ester-11,14,17-eico + H2O → (11Z,14Z,17Z)-eicosatrienoic acid + cholesterol + H+  (endoplasmic reticulum)
   Genes: LIPA or CEL
   KEGG R02115

144. Acyl-CoA:cholesterol O-acyltransferase, EC 2.3.1.26
   13,16,19-docosatrienoyl-CoA + cholesterol → cholesterol-ester-13,16,19-doco + CoA  (endoplasmic reticulum)
   Genes: SOAT1 or SOAT2
   KEGG R01461

145. Steryl-ester acylhydrolase, EC 3.1.1.13
   cholesterol-ester-13,16,19-doco + H2O → 13,16,19-docosatrienoic acid + cholesterol + H+  (endoplasmic reticulum)
   Genes: LIPA or CEL
   KEGG R02115

146. Acyl-CoA:cholesterol O-acyltransferase, EC 2.3.1.26
   10,13,16,19-docosatetraenoyl-CoA + cholesterol → cholesterol-ester-10,13,16,19-docosa + CoA  (endoplasmic reticulum)
   Genes: SOAT1 or SOAT2
   KEGG R01461

147. Acyl-CoA:cholesterol O-acyltransferase, EC 2.3.1.26
   12,15,18,21-tetracosatetraenoyl-CoA + cholesterol → cholesterol-ester-12,15,18,21-tetracosa + CoA  (endoplasmic reticulum)
   Genes: SOAT1 or SOAT2
   KEGG R01461

148. Steryl-ester acylhydrolase, EC 3.1.1.13
   cholesterol-ester-12,15,18,21-tetracosa + H2O → 12,15,18,21-tetracosatetraenoic acid + cholesterol + H+  (endoplasmic reticulum)
   Genes: LIPA or CEL
   KEGG R02115

149. Acyl-CoA:cholesterol O-acyltransferase, EC 2.3.1.26
   cholesterol + linoleoyl-CoA → cholesterol-ester-lin + CoA  (endoplasmic reticulum)
   Genes: SOAT1 or SOAT2
   Evidence: PMID 2760547, 7822296, 9242919
   Rhea 42796; KEGG R01461; MetaNetX MNXR105441

150. Steryl-ester acylhydrolase, EC 3.1.1.13
   cholesterol-ester-lin + H2O → cholesterol + H+ + linoleate  (endoplasmic reticulum)
   Genes: LIPA or CEL
   Evidence: PMID 11230747, 8112342
   KEGG R02115; MetaNetX MNXR105448

151. Acyl-CoA:cholesterol O-acyltransferase, EC 2.3.1.26
   cholesterol + gamma-linolenoyl-CoA → cholesterol-ester-gamma-lin + CoA  (endoplasmic reticulum)
   Genes: SOAT1 or SOAT2
   Evidence: PMID 2760547, 7822296, 9242919
   KEGG R01461; MetaNetX MNXR105443

152. Steryl-ester acylhydrolase, EC 3.1.1.13
   cholesterol-ester-gamma-lin + H2O → cholesterol + gamma-linolenate + H+  (endoplasmic reticulum)
   Genes: LIPA or CEL
   Evidence: PMID 11230747, 8112342
   KEGG R02115; MetaNetX MNXR105450

153. Acyl-CoA:cholesterol O-acyltransferase, EC 2.3.1.26
   cholesterol + dihomo-gamma-linolenoyl-CoA → cholesterol-ester-dihomo-gamma + CoA  (endoplasmic reticulum)
   Genes: SOAT1 or SOAT2
   KEGG R01461; MetaNetX MNXR158759

154. Steryl-ester acylhydrolase, EC 3.1.1.13
   cholesterol-ester-dihomo-gamma + H2O → cholesterol + dihomo-gamma-linolenate + H+  (endoplasmic reticulum)
   Genes: LIPA or CEL
   KEGG R02115; MetaNetX MNXR158806

155. Acyl-CoA:cholesterol O-acyltransferase, EC 2.3.1.26
   arachidonoyl-CoA + cholesterol → cholesterol-ester-arach + CoA  (endoplasmic reticulum)
   Genes: SOAT1 or SOAT2
   Evidence: PMID 2760547, 7822296, 9242919
   KEGG R01461; MetaNetX MNXR189070

156. Steryl-ester acylhydrolase, EC 3.1.1.13
   cholesterol-ester-arach + H2O → arachidonate + cholesterol + H+  (endoplasmic reticulum)
   Genes: LIPA or CEL
   Evidence: PMID 11230747, 8112342
   KEGG R02115; MetaNetX MNXR105451

157. Acyl-CoA:cholesterol O-acyltransferase, EC 2.3.1.26
   (7Z,10Z,13Z,16Z)-docosatetraenoyl-CoA + cholesterol → cholesterol-ester-7,10,13,16-docosa + CoA  (endoplasmic reticulum)
   Genes: SOAT1 or SOAT2
   KEGG R01461

158. Steryl-ester acylhydrolase, EC 3.1.1.13
   cholesterol-ester-7,10,13,16-docosa + H2O → adrenic acid + cholesterol + H+  (endoplasmic reticulum)
   Genes: LIPA or CEL
   KEGG R02115

159. Acyl-CoA:cholesterol O-acyltransferase, EC 2.3.1.26
   (9Z,12Z,15Z,18Z)-tetracosatetraenoyl-CoA + cholesterol → cholesterol-ester-9,12,15,18-tetraco + CoA  (endoplasmic reticulum)
   Genes: SOAT1 or SOAT2
   KEGG R01461

160. Steryl-ester acylhydrolase, EC 3.1.1.13
   cholesterol-ester-9,12,15,18-tetraco + H2O → (9Z,12Z,15Z,18Z)-TTA + cholesterol + H+  (endoplasmic reticulum)
   Genes: LIPA or CEL
   KEGG R02115

161. Acyl-CoA:cholesterol O-acyltransferase, EC 2.3.1.26
   (6Z,9Z,12Z,15Z,18Z)-tetracosapentaenoyl-CoA + cholesterol → cholesterol-ester-6,9,12,15,18-tetraco + CoA  (endoplasmic reticulum)
   Genes: SOAT1 or SOAT2
   KEGG R01461

162. Steryl-ester acylhydrolase, EC 3.1.1.13
   cholesterol-ester-6,9,12,15,18-tetraco + H2O → (6Z,9Z,12Z,15Z,18Z)-TPA + cholesterol + H+  (endoplasmic reticulum)
   Genes: LIPA or CEL
   KEGG R02115

163. Acyl-CoA:cholesterol O-acyltransferase, EC 2.3.1.26
   (4Z,7Z,10Z,13Z,16Z)-docosapentaenoyl-CoA + cholesterol → cholesterol-ester-4,7,10,13,16-docosa + CoA  (endoplasmic reticulum)
   Genes: SOAT1 or SOAT2
   KEGG R01461

164. Steryl-ester acylhydrolase, EC 3.1.1.13
   cholesterol-ester-4,7,10,13,16-docosa + H2O → (4Z,7Z,10Z,13Z,16Z)-DPA + cholesterol + H+  (endoplasmic reticulum)
   Genes: LIPA or CEL
   KEGG R02115

165. Acyl-CoA:cholesterol O-acyltransferase, EC 2.3.1.26
   (11Z,14Z)-eicosadienoyl-CoA + cholesterol → cholesterol-ester-11,14-eicosa + CoA  (endoplasmic reticulum)
   Genes: SOAT1 or SOAT2
   KEGG R01461; MetaNetX MNXR158764

166. Steryl-ester acylhydrolase, EC 3.1.1.13
   cholesterol-ester-11,14-eicosa + H2O → (11Z,14Z)-eicosadienoic acid + cholesterol + H+  (endoplasmic reticulum)
   Genes: LIPA or CEL
   KEGG R02115; MetaNetX MNXR158811

167. Acyl-CoA:cholesterol O-acyltransferase, EC 2.3.1.26
   (13Z,16Z)-docosadienoyl-CoA + cholesterol → cholesterol-ester-13,16-docosa + CoA  (endoplasmic reticulum)
   Genes: SOAT1 or SOAT2
   KEGG R01461

168. Steryl-ester acylhydrolase, EC 3.1.1.13
   cholesterol-ester-13,16-docosa + H2O → (13Z,16Z)-docosadienoic acid + cholesterol + H+  (endoplasmic reticulum)
   Genes: LIPA or CEL
   KEGG R02115

169. Acyl-CoA:cholesterol O-acyltransferase, EC 2.3.1.26
   10,13,16-docosatrienoyl-CoA + cholesterol → cholesterol-ester-10,13,16-docosa + CoA  (endoplasmic reticulum)
   Genes: SOAT1 or SOAT2
   KEGG R01461

170. Steryl-ester acylhydrolase, EC 3.1.1.13
   cholesterol-ester-10,13,16-docosa + H2O → (10Z,13Z,16Z)-docosatrienoic acid + cholesterol + H+  (endoplasmic reticulum)
   Genes: LIPA or CEL
   KEGG R02115

171. Steryl-ester acylhydrolase, EC 3.1.1.13
   cholesterol-ester-tridec + H2O → cholesterol + H+ + tridecylic acid  (lysosome)
   Genes: LIPA or CEL
   KEGG R02115

172. Steryl-ester acylhydrolase, EC 3.1.1.13
   cholesterol-ester-penta + H2O → cholesterol + H+ + pentadecylic acid  (lysosome)
   Genes: LIPA or CEL
   KEGG R02115; MetaNetX MNXR158772

173. Steryl-ester acylhydrolase, EC 3.1.1.13
   cholesterol-ester-palm + H2O → cholesterol + H+ + palmitate  (lysosome)
   Genes: LIPA or CEL
   Evidence: PMID 11230747, 8112342
   KEGG R02115; MetaNetX MNXR105445

174. Steryl-ester acylhydrolase, EC 3.1.1.13
   cholesterol-ester-palmn + H2O → cholesterol + H+ + palmitolate  (lysosome)
   Genes: LIPA or CEL
   KEGG R02115; MetaNetX MNXR105446

175. Steryl-ester acylhydrolase, EC 3.1.1.13
   cholesterol-ester-stea + H2O → cholesterol + H+ + stearate  (lysosome)
   Genes: LIPA or CEL
   Evidence: PMID 11230747, 8112342
   KEGG R02115; MetaNetX MNXR163356

176. Steryl-ester acylhydrolase, EC 3.1.1.13
   cholesterol-ester-ol + H2O → cholesterol + H+ + oleate  (lysosome)
   Genes: LIPA or CEL
   Evidence: PMID 11230747, 8112342
   Rhea 33875; KEGG R02115; MetaNetX MNXR105447

177. Steryl-ester acylhydrolase, EC 3.1.1.13
   cholesterol-ester-nanode + H2O → cholesterol + H+ + nonadecylic acid  (lysosome)
   Genes: LIPA or CEL
   KEGG R02115

178. Steryl-ester acylhydrolase, EC 3.1.1.13
   cholesterol-ester-trico + H2O → cholesterol + H+ + tricosanoic acid  (lysosome)
   Genes: LIPA or CEL
   KEGG R02115

179. Steryl-ester acylhydrolase, EC 3.1.1.13
   cholesterol-ester-tetraco + H2O → cholesterol + H+ + lignocerate  (lysosome)
   Genes: LIPA or CEL
   KEGG R02115